MYD88 (Homo sapiens): relations recorded in Comparative Toxicogenomics Database
This database curates links between chemicals and genes. Its gene-to-gene pairs are inferred by rule, often only because both genes are linked to the same chemical, so the cited papers may not show a direct effect.

MYD88 changes the state of CXCL8 [PMID 23194525, 23680697]; MAP2K4 [PMID 21112663]; MMP9 [PMID 25200491].
MYD88 controls expression of CXCL8 [PMID 21220698, 23680697, 24080332]; HSPA1B; ICAM1 [PMID 24080332]; IFIT2 [PMID 32796029]; IFNB1 [PMID 32796029]; ISG15 [PMID 32796029]; MIR146A [PMID 24863965]; MMP9 [PMID 25200491].
MYD88 has its expression controlled by APOA1 [PMID 20972769]; CDKN1A [PMID 18483502]; HLA-B [PMID 36423715]; IFNG [PMID 34673087]; KLF7 [PMID 37734194]; PVT1 [PMID 32830409]; SMIM20 [PMID 32017913]; TGFB1; TLR4 [PMID 34481870, 34673087, 36350155]; TNF [PMID 30096344].
MYD88 has its state changed by AKR1C3 [PMID 16354686, 21910479]; AKR7A2 [PMID 16354686, 21910479]; ALB [PMID 11961005, 16354686]; ALOX5 [PMID 10698703, 16354686]; AOC3 [PMID 16081681, 16354686]; APP [PMID 12192006, 16354686, 24276282]; ATP7A [PMID 16354686, 29058724]; CAT [PMID 7491977, 9825118, 11297530, 11641398, 16354686, 18930813 and 7 more]; CSF2 [PMID 16354686, 37871686]; CYP1A1 [PMID 16354686, 25061110]; CYP1A2 [PMID 16354686, 25061110]; CYP2C9 [PMID 16354686, 25061110]; CYP2D6 [PMID 16354686, 25061110]; CYP2E1 [PMID 16354686, 25061110]; CYP3A4 [PMID 16354686, 25061110]; CYP4A11 [PMID 16354686, 25061110]; DCXR [PMID 16354686, 28595002]; GPX1 [PMID 8824885, 16354686]; HTN3 [PMID 16354686, 18975018]; IAPP [PMID 16354686, 23793354]; IFNG [PMID 16354686, 24518246]; IGF1 [PMID 16354686, 22843358]; IL13 [PMID 16354686, 24518246]; IL1B [PMID 10802230, 16354686]; INS [PMID 16354686, 22031853].
MYD88 has its state changed by NQO1 [PMID 9343371, 15044633, 16354686]; POR [PMID 16354686, 20561902, 21215309, 25061110, 27558805, 29058724]; PRDX1 [PMID 16354686]; PRKCD [PMID 16354686, 25523949]; PRNP [PMID 16354686, 17112476]; SIRT6 [PMID 16354686, 36356655]; SLC45A4 [PMID 16354686, 29058724]; SNCA [PMID 16354686]; SOD1 [PMID 8824885, 16354686]; SOD2 [PMID 10464329, 11297530, 12538496, 16162655, 16354686, 16910777 and 5 more]; TNF [PMID 7534305, 9374527, 10802230, 12723939, 16354686, 19608869 and 1 more]; VEGFA [PMID 16354686, 31162603].
MYD88 is affected by (-)-epigallocatechin 3-gallate [PMID 27890776]; 2,2,2-trichloroethanol [PMID 36423715]; Aflatoxin B2 alpha [PMID 30157460]; Arsenic Trioxide [PMID 17530438]; Carbon [PMID 31268311]; FR900359 [PMID 37730182]; N(alpha)-methyl-L-tryptophan [PMID 31054353]; N,N,N',N'-tetrakis(2-pyridylmethyl)ethylenediamine [PMID 17622302]; N-acetyl-L-cysteine [PMID 36055550]; N-methyl-4-phenylpyridinium [PMID 31299241, 34481870]; Platelet Activating Factor [PMID 32830409]; Resveratrol [PMID 23452621, 24617573]; Silver [PMID 22342292]; acrolein [PMID 36055550]; all-trans-retinoic acid [PMID 15498508, 33167477]; apigenin [PMID 36055550, 36350155]; aristolochic acid A [PMID 33212167]; benzene [PMID 19162166, 33064461]; benzo[e]pyrene [PMID 30157460]; bis(2-ethylhexyl) phthalate [PMID 37734194]; bortezomib [PMID 20471514]; cadmium atom [PMID 35301059]; cadmium dichloride [PMID 33129824]; cadmium selenide [PMID 22342292]; cannabidiol [PMID 27932991, 31801206, 34269108].
MYD88 is affected by carbamazepine [PMID 25979313]; carmustine [PMID 15980968]; casticin [PMID 27862857]; chrysin [PMID 30016632]; cisplatin [PMID 18483502]; copper(II) sulfate [PMID 19549813]; curcumin [PMID 23452621]; cyclosporin A [PMID 20106945, 25562108, 27989131]; diazinon [PMID 22964155]; dioxygen [PMID 23452621, 24223152, 31629700]; doxorubicin [PMID 29803840, 29959987]; erlotinib hydrochloride [PMID 27738319]; euxanthone [PMID 34655103]; fullerene [PMID 22342292]; genistein [PMID 23452621]; genkwanin [PMID 34481870]; gold molecular entity [PMID 30096344]; hydrogen peroxide [PMID 16354686]; ivermectin [PMID 32959892]; lead(0) [PMID 28903495]; lipopolysaccharide [PMID 15593098, 18306459, 20023007, 20972769, 21108626, 22687549 and 22 more]; methapyrilene [PMID 30157460]; methotrexate [PMID 18483502, 21678067]; motexafin gadolinium [PMID 16357179]; nickel atom [PMID 24768652, 25583101].
MYD88 is affected by nickel dichloride [PMID 21473897, 30016632]; o-anisidine [PMID 28089782]; paracetamol [PMID 21420995, 22230336, 29067470, 33387578]; paraquat [PMID 27890776, 28131803, 28363843, 30584891, 31299241, 34811946]; quercetin [PMID 19729006, 21632981, 30016632]; rotenone [PMID 29955902]; silver molecular entity [PMID 29703973]; sunitinib [PMID 31533062]; tamibarotene [PMID 15498508]; temozolomide [PMID 31758290]; titanium dioxide [PMID 22342292]; trichostatin A [PMID 28542535]; urethane [PMID 28818685]; valproic acid [PMID 23179753, 25979313, 28001369, 29154799]; zearalenone [PMID 27757495]; zinc acetate [PMID 16357179].
MYD88 is in a complex with IL1R1 [PMID 12620219]; TRAF6 [PMID 12217523, 12620219].